Reaction: a 5-methyltetrahydrofolate + NAD(P) = NAD(P)H + a 5,10-methylenetetrahydrofolate
Not balanced or not checked.
Compounds:
- a 5-methyltetrahydrofolate (MNXM1101162; metacycM:5-METHYL-THF-GLU-N), C20H23N7O5*, charge -1, SMILES [*]C(=O)CC[C@H](NC(=O)C1=CC=C(NC[C@H]2CNC3=C(C(=O)NC(N)=N3)N2C)C=C1)C(=O)[O-]
- NAD(P) (MNXM137; metacycM:NAD-P-OR-NOP), C21H25N7O14P2*, charge -1, SMILES [*]O[C@@H]1[C@H](O)[C@@H](COP(=O)([O-])OP(=O)([O-])OC[C@H]2O[C@@H]([N+]3=CC=CC(C(N)=O)=C3)[C@H](O)[C@@H]2O)O[C@H]1N1C=NC2=C(N)N=CN=C21
- NAD(P)H (MNXM162231; metacycM:NADH-P-OR-NOP), C21H26N7O14P2*, charge -2, SMILES [*]O[C@@H]1[C@H](O)[C@@H](COP(=O)([O-])OP(=O)([O-])OC[C@H]2O[C@@H](N3C=CCC(C(N)=O)=C3)[C@H](O)[C@@H]2O)O[C@H]1N1C=NC2=C1N=CN=C2N
- a 5,10-methylenetetrahydrofolate (MNXM162297; metacycM:METHYLENE-THF-GLU-N), C20H21N7O5*, charge -1, SMILES [*]C(=O)CC[C@H](NC(=O)C1=CC=C(N2C[C@H]3CNC4=C(C(=O)NC(N)=N4)N3C2)C=C1)C(=O)[O-]

The same reaction in each source database:
- MetaCyc: a 5-methyltetrahydrofolate + NAD(P)+ <=> a 5,10-methylenetetrahydrofolate + NAD(P)H + H+

Names: methylenetetrahydrofolate reductase [NAD(P)H]
EC numbers: 1.5.1.20 (methylenetetrahydrofolate reductase [NAD(P)H])
Source identifiers: MetaCyc 1.5.1.20-RXN
MetaNetX MNXR191416
